MNXR160066: O-antigen group O:60 polymerase yielding a long O antigen chain length (25 repeat units)

Reaction: Periplasmic O antigen group O:60 polysaccharide with a long chain length (25 repeat units) + 24 undecaprenyl diphosphate = 25 Cytoplasmic O antigen group O:60 repeat unit on undecaprenyl diphosphate carrier
Not balanced or not checked.
Compounds:
- Periplasmic O antigen group O:60 polysaccharide with a long chain length (25 repeat units) (MNXM1092389; biggM:OA60__L)
- undecaprenyl diphosphate (MNXM1364680; chebi:53042), C55H92O7P2, charge 0, SMILES CC(C)=CCCC(C)=CCCC(C)=CCCC(C)=CCCC(C)=CCCC(C)=CCCC(C)=CCCC(C)=CCCC(C)=CCCC(C)=CCCC(C)=CCOP(=O)(O)OP(=O)(O)O
- Cytoplasmic O antigen group O:60 repeat unit on undecaprenyl diphosphate carrier (MNXM1094399; biggM:udcpdpglcnacc_b1_3_glc_b1_3_man_a1_3_fuc3nfo)

The same reaction in each source database:
- BiGG OA60PL (O-antigen group O:60 polymerase yielding a long O antigen chain length (25 repeat units)): 24 Undecaprenyl diphosphate + Periplasmic O antigen group O:60 polysaccharide with a long chain length (25 repeat units) = 25 Cytoplasmic O antigen group O:60 repeat unit on undecaprenyl diphosphate carrier
